Organism: Homo sapiens
Category: Drug Action

## Compounds and other labels in the diagram
Sertraline

Pathway: Sertraline Drug Metabolism Action Pathway (SMP0143525, PW145193)